Pathway figure: Proteins involved in primary metabolic responses to HLB
Paper: Proteomic analysis highlights the role of detoxification pathways in increased tolerance to Huanglongbing disease. Federico Martinelli, et al. BMC Plant Biol. 2016;16:167. PMC4963945, F3
Text mining of the figure suggests these Homo sapiens genes: PAEP, RASA1

Caption: Proteins involved in primary metabolic responses to HLB. A) Sucrose and starch metabolism; B) Raffinose metabolism; C) TCA cycle; D) Oxidative pentose phosphate. Proteins that were differentially expressed between control and infected trees are indicated by colors, based on their pattern of expression in the two genotypes (see color key). Each colored square represents expression change in a protein catalyzing a step in the pathway. More than one square grouped together indicates different members of the same protein family found to be differentially regulated
